Organism: Escherichia coli
Category: Protein Pathway / Gene Regulatory; Cellular Response

Description
The rpsU-dnaG-rpoD operon in E. coli contains three genes that are involved in protein production and DNA replication. There are no currently known activators of the operon. However, the LexA repressor protein can bind to the promoter region, inhibiting transcription. LexA typically inhibits the transcription of DNA-repair proteins, and in the event of DNA damage indicated by single stranded DNA in the cell, LexA is cleaved, preventing its binding to the promoter and allowing the genes to be transcribed. The first gene in the operon, rpsU, encodes the 30S ribosomal protein S21, one of the components of the 30S ribosomal subunit. The second gene in the operon, dnaG, encodes DNA primase, which binds to replicative DNA helicase in the cell. Together, helicase unwinds the double stranded DNA, and DNA primase catalyzes the synthesis RNA primers that are used during DNA replication of the lagging strand, allowing it to be synthesized. The final gene, rpoD, encodes RNA polymerase sigma 70 (sigma D) factor, which is a subunit of the RNA polymerase sigma 70 protein. This is also known as the housekeeping or primarhy sigma factor, and is used in the transcription of most genes necessary for cellular function. The sigma factor allows specific binding of RNA polymerase to the promoter region of the genes it is responsible for, allowing transcription.

Proteins
DNA-directed RNA polymerase subunit beta (rpoB, P0A8V2); DNA-directed RNA polymerase subunit beta' (rpoC, P0A8T7); RNA polymerase, sigma 70 (sigma D) factor (rpoD, P00579); DNA-directed RNA polymerase subunit alpha (rpoA, P0A7Z4)

Reactions and transport
1. RNA polymerase sigma 70 (rpoC, rpoB, rpoA, rpoD) => RNA polymerase sigma 70 (rpoC, rpoB, rpoA, rpoD) (the change is not specified)
2. RNA polymerase sigma 70 (rpoC, rpoB, rpoA, rpoD) => Promoter + RNA polymerase sigma 70 (rpoC, rpoB, rpoA, rpoD)

References
PMID 6269063, PMID 14529615, PMID 21402902, PMID 21398637, PMID 6222240, PMID 6323420, PMID 8265357, PMID 9278503, PMID 6266829, PMID 6379605, PMID 2235479, PMID 323055, PMID 6287430, PMID 6278450, PMID 16738553, PMID 7013987, PMID 2259342, PMID 6261224

Pathway: Operon: Ribosomal Protein (SMP0002223, PW002291)